Organism: Homo sapiens

Complexes listed under this subunit:
- [this subunit] x2 [PDB; PDB:8gk3, PDB:7mk8]

Subunit: CYP3A7